Model depicting the regulation of ethylene biosynthesis in the Arabidopsis- interaction, which involves , effector-mediated suppression, , and -induced potentiation
Multilayered Regulation of Ethylene Induction Plays a Positive Role in Arabidopsis Resistance against Pseudomonas syringae. Rongxia Guan, et al. Plant Physiol. 2015 Sep;169(1):299-312. PMC4577408, F11

Model depicting the regulation of ethylene biosynthesis in the Arabidopsis- interaction, which involves , effector-mediated suppression, , and -induced potentiation. Three ACS members contribute to the Pst-induced ethylene biosynthesis. Among them, ACS2 and ACS6 are regulated by the stress-responsive MPK3/MPK6 cascade, while ACS7 is regulated by the unidentified signaling pathways. The contribution of ACS8 is uncertain due to the ethylene production by . Even ACS8 is involved; its contribution should be minimal based on the low residual ethylene production in the acs1 acs2 acs6 acs4 acs5 acs9 acs7 acs11 mutant inoculated with . All four ACS genes are activated at the transcriptional level. ACS2 and ACS6 are also regulated at the protein stability level by MPK3/MPK6 phosphorylation. Both the MAPK and unidentified pathways are activated in and . The MPK3/MPK6-regulated ACS2/ACS6 branch is also targeted by the unidentified effectors. This pathway is also the major target of the -induced potentiation of ethylene biosynthesis. In addition, induction of ACS7 expression by is potentiated by pretreatment, which is similar to ACS2 and ACS6. In contrast, ACS8 is not involved in -potentiated ethylene production. ACC, 1-Aminocyclopropane-1-carboxylic acid; ACO, ACC oxidase; FLS2, FLAGELLIN SENSING2; PRRs, pattern-recognition receptors; S-AdoMet, S-adenosylmethionine; TFs, transcription factors.

Candidate Homo sapiens genes, from OCR of the figure and alias matching: RPS2, NPR1
